Reaction: dCMP + dCTP = 2 dCDP
Mass and charge balanced.
Compounds:
- dCMP (MNXM266; chebi:57566), C9H12N3O7P, charge -2, SMILES NC1=NC(=O)N([C@H]2C[C@H](O)[C@@H](COP(=O)([O-])[O-])O2)C=C1
- dCTP (MNXM360; chebi:61481), C9H12N3O13P3, charge -4, SMILES NC1=NC(=O)N([C@H]2C[C@H](O)[C@@H](COP(=O)([O-])OP(=O)([O-])OP(=O)([O-])[O-])O2)C=C1
- dCDP (MNXM411; chebi:58593), C9H12N3O10P2, charge -3, SMILES NC1=NC(=O)N([C@H]2C[C@H](O)[C@@H](COP(=O)([O-])OP(=O)([O-])[O-])O2)C=C1

The same reaction in each source database:
- BiGG: 2 DCDP C9H12N3O10P2 = DCMP C9H12N3O7P + DCTP C9H12N3O13P3
- VMH: dCMP + dCTP => 2 dCDP

Names: Cytidylate kinase (dCMP,dCTP); Cytidylate kinase (dCMP,dCTP),nuclear

Source identifiers: BiGG CYTK12, BiGG CYTK12n, VMH CYTK12, VMH CYTK12n
MetaNetX MNXR97050
